BCL11B: innate immunity interactions
Curated in InnateDB. Organism: Homo sapiens.

BCL11B physically interacts with CHD3 (physical interaction). coimmunoprecipitation, T cell, T-lymphocyte cell line, PMID 16091750
BCL11B physically interacts with HDAC1 (physical interaction). coimmunoprecipitation, T cell, T-lymphocyte cell line, PMID 16091750; pull down, PMID 16091750
BCL11B physically interacts with HDAC2 (physical interaction). coimmunoprecipitation, T cell, T-lymphocyte cell line, PMID 16091750; pull down, PMID 16091750
BCL11B physically interacts with MBD3 (physical interaction). coimmunoprecipitation, T cell, T-lymphocyte cell line, PMID 16091750; pull down, PMID 16091750
BCL11B physically interacts with MTA1 (physical interaction). coimmunoprecipitation, T cell, T-lymphocyte cell line, PMID 16091750; gst pull down, PMID 16091750; pull down, PMID 16091750
BCL11B physically interacts with MTA2 (physical interaction). coimmunoprecipitation, T cell, T-lymphocyte cell line, PMID 16091750; gst pull down, PMID 16091750; pull down, PMID 16091750